Ankrah2021 - Genome scale metabolic model of Drosophila gut microbe Acetobacter tropicalis (BioModels MODEL2002040004): Pyrimidine metabolism
Organism: Acetobacter tropicalis
10 reactions and 13 genes.

1. Uracil phosphoribosyltransferase (UPPRT), EC 2.4.2.9
   5-Phospho-alpha-D-ribose 1-diphosphate + Uracil → Diphosphate + UMP  (cytoplasm)
   Genes: AtDm6_1462

2. CYTDK3, EC 2.7.1.49
   Cytidine + ITP → CMP + H+ + IDP  (cytoplasm)
   Genes: AtDm6_1111

3. YUMP synthetase (YUMPS), EC 4.2.1.70
   alpha-D-Ribose 5-phosphate + Uracil → H2O + Pseudouridine 5 phosphate  (cytoplasm)
   Genes: (AtDm6_0727 and AtDm6_2615) or (AtDm6_1627 and AtDm6_2407 and AtDm6_3689)

4. DCTP deaminase (DCTPD), EC 3.5.4.13
   dCTP + H2O + H+ → dUTP + Ammonium  (cytoplasm)
   Genes: AtDm6_0303

5. DCTP deaminase (DCTPD2), EC 3.5.4.13
   CTP + H2O + H+ → Ammonium + UTP  (cytoplasm)
   Genes: AtDm6_0303

6. Malonic semialdehyde reductase (MSAR), EC 1.1.1.-, 1.1.1.298
   H+ + Malonate semialdehyde + NADPH → 3-Hydroxypropanoate + NADP+  (cytoplasm)
   Genes: AtDm6_1166 or AtDm6_0579

7. TMDS4, EC 2.1.1.148
   dUMP + FADH2 + 5,10-Methylenetetrahydrofolate → dTMP + FAD + 5,6,7,8-Tetrahydrofolate  (cytoplasm)
   Genes: AtDm6_1843

8. Cytidine deaminase (CYTD), EC 3.5.4.5
   Cytidine + H2O + H+ → Ammonium + Uridine  (cytoplasm)
   Genes: AtDm6_0137

9. Deoxycytidine deaminase (DCYTD), EC 3.5.4.14, 3.5.4.5
   Deoxycytidine + H2O + H+ → Deoxyuridine + Ammonium  (cytoplasm)
   Genes: AtDm6_0137

10. B-ureidopropionase (UPPN), EC 3.5.1.6
   N-Carbamoyl-beta-alanine + H2O + 2 H+ → beta-Alanine + CO2 + Ammonium  (cytoplasm)
   Genes: AtDm6_1099